Caption: Programmability of the developed polyketide expression platform.(A) Schematic overview of the re-programmed actinorhodin pathway where ActVI-2, ActVI-4, ActVA-5, ActVB (native Act pathway enzymes) were functionally replaced with enzymes Med-9, Med-29, Med-7, Med-13 respectively (from medermycin biosynthetic pathway) to test the programmability of the heterologous pathway. Enzymes are listed in blue and Act pathway enzymes which were replaced in grey; enzymes which were newly integrated in to yeast genome shown in red. Blue arrows depict chemical reactions catalysed by listed enzymes and produced compounds are depicted in blue or red shade. (B) Chromatograms from comparative LC-MS metabolomics showing investigated metabolites in reprogrammed yeast strains. Main products or intermediates were investigated by LC-MS: bicyclic intermediate, (S)-chiral alcohol, (S)-hemiketal, (S)-DNPA, dihydrokalafungin (DHK). Metabolites from the natural actinorhodin producer S. coelicolor (abbreviated Strep) was used as a standard (positive control) for comparing metabolites produced in wt and engineered yeast strains: TC-3, TC-158, TC-175, TC-177. Red vertical lines on chromatograms depict the peaks of listed compounds based on known mass and positive control. Intensities of the peaks and elution times are shown on the corresponding axis.
Paper: Programmable polyketide biosynthesis platform for production of aromatic compounds in yeast. Tadas Jakočiūnas, et al. Synth Syst Biotechnol. 2020 Mar;5(1):11-18. PMC6992897, F4
Pathway figure: Programmable polyketide biosynthesis platform for production of aromatic compounds in yeast
